Smallbone2013 - Yeast metabolic model with modular rate law, merged with Pritchard 2002 (BioModels BIOMD0000000473): Glucosinolate biosynthesis
Organism: Saccharomyces cerevisiae S288C
3 reactions.
The model assigns no subsystems; reactions are grouped by the KEGG pathway of their KEGG reaction, so a group may be only a fragment of its pathway.

reaction | equation | compartment | EC | gene rule | PMID
isoleucine transaminase | (S)-3-methyl-2-oxopentanoate + L-glutamate <=> 2-oxoglutarate + L-isoleucine | cell | - | - | -
leucine transaminase | 4-methyl-2-oxopentanoate + L-glutamate <=> 2-oxoglutarate + L-leucine | cell | - | - | -
valine transaminase | 3-methyl-2-oxobutanoate + L-glutamate <=> 2-oxoglutarate + L-valine | cell | - | - | -